Taar7b (MGI:MGI:3527438)
GO-CAM causal activity model. Organism: Mus musculus.

Annotated activities:
- Taar7b has G protein-coupled amine receptor activity [automatically integrated combinatorial: PMID 15718104]
- Taar7b acts causally upstream of or within G protein-coupled receptor signaling pathway [automatically integrated combinatorial: PMID 15718104]
Other statements:
- Taar7b (located in membrane) [automatically integrated combinatorial: PMID 15718104]